DKK1
Organism: Homo sapiens
Protein name: Dickkopf-related protein 1

Receptors in cell-cell communication lists:
LRP5 (Low-density lipoprotein receptor-related protein 5): listed by Baccin 2019 (via LIANA), CellCall (via LIANA), CellPhoneDB v5, CellTalkDB, Cellinker (via LIANA), ConnectomeDB2025, EMBRACE (via LIANA), LIANA consensus, LRdb, NicheNet v1, NicheNet v2, OmniPath ligrecextra, Qiao 2014, Ramilowski 2015, connectomeDB2020, iTALK; Signaling by WNT; ligand-receptor; secreted ligand; literature supported; predicted; inhibition; PMID 12775774, 11516963, 19746449, 21984209, 11448771, 19101658, 33961781, 18786602, 16307379
LRP6 (Low-density lipoprotein receptor-related protein 6): listed by Baccin 2019 (via LIANA), CellCall (via LIANA), CellPhoneDB v5, CellTalkDB, Cellinker (via LIANA), ConnectomeDB2025, EMBRACE (via LIANA), LIANA consensus, LRdb, NicheNet v1, NicheNet v2, OmniPath ligrecextra, Qiao 2014, Ramilowski 2015, connectomeDB2020, iTALK; Signaling by WNT; ligand-receptor; secreted ligand; literature supported; stimulation; PMID 12775774, 11516963, 11357136, 11448771, 11433302, 20093360, 21071413, 21944579, 22000856, 12527209, 29925589, 28052259, 21984209, 33961781, 27524201, 18988627, 19339249, 23331499
KREMEN1 (Kremen protein 1): listed by Baccin 2019 (via LIANA), CellTalkDB, Cellinker (via LIANA), ConnectomeDB2025, EMBRACE (via LIANA), HPMR (via LIANA), LIANA consensus, LRdb, NicheNet v1, NicheNet v2, OmniPath ligrecextra, Ramilowski 2015, connectomeDB2020, iTALK; secreted ligand; inferred from the human pair; literature supported; stimulation; PMID 12050670, 27524201, 23331499, 17804805, 12527209
KREMEN2 (Kremen protein 2): listed by Baccin 2019 (via LIANA), CellTalkDB, Cellinker (via LIANA), ConnectomeDB2025, EMBRACE (via LIANA), HPMR (via LIANA), LIANA consensus, LRdb, NicheNet v1, NicheNet v2, OmniPath ligrecextra, Ramilowski 2015, connectomeDB2020, iTALK; secreted ligand; inferred from the human pair; literature supported; stimulation; PMID 12050670, 19101658, 18786602, 23331499, 16307379, 12527209
LRP4 (Low-density lipoprotein receptor-related protein 4): listed by ConnectomeDB2025, LIANA consensus, connectomeDB2020; secreted ligand; inferred from the human pair; PMID 19936252
CKAP4 (Cytoskeleton-associated protein 4): listed by ConnectomeDB2025; PMID 27322059
KIT (Mast/stem cell growth factor receptor Kit): listed by NicheNet v1; predicted
KREMEN1+LRP6: listed by CellPhoneDB v5; Signaling by WNT inhibition; ligand-receptor; inhibitory; PMID 27524201
KREMEN2+LRP6: listed by CellPhoneDB v5; Signaling by WNT inhibition; ligand-receptor; inhibitory
WNT1 (Proto-oncogene Wnt-1): listed by OmniPath ligrecextra; inhibition; PMID 11448771, 17804805, 22807036
WNT10A (Protein Wnt-10a): listed by OmniPath ligrecextra; inhibition; PMID 11448771, 17804805, 22807036
WNT10B (Protein Wnt-10b): listed by OmniPath ligrecextra; inhibition; PMID 11448771, 17804805, 22807036
WNT16 (Protein Wnt-16): listed by OmniPath ligrecextra; inhibition; PMID 11448771, 17804805, 22807036
WNT2 (Protein Wnt-2): listed by OmniPath ligrecextra; inhibition; PMID 11448771, 17804805, 22807036
WNT2B (Protein Wnt-2b): listed by OmniPath ligrecextra; inhibition; PMID 11448771, 17804805, 22807036
WNT3 (Proto-oncogene Wnt-3): listed by OmniPath ligrecextra; inhibition; PMID 11448771, 17804805, 22807036
WNT3A (Protein Wnt-3a): listed by OmniPath ligrecextra; inhibition; PMID 11448771, 17804805, 22807036, 19339249
WNT4 (Protein Wnt-4): listed by OmniPath ligrecextra; inhibition; PMID 11448771, 17804805, 22807036
WNT6 (Protein Wnt-6): listed by OmniPath ligrecextra; inhibition; PMID 11448771, 17804805, 22807036
WNT7A (Protein Wnt-7a): listed by OmniPath ligrecextra; inhibition; PMID 11448771, 17804805, 22807036
WNT7B (Protein Wnt-7b): listed by OmniPath ligrecextra; inhibition; PMID 11448771, 17804805, 22807036
WNT8A (Protein Wnt-8a): listed by OmniPath ligrecextra; inhibition; PMID 11448771, 17804805, 22807036
WNT8B (Protein Wnt-8b): listed by OmniPath ligrecextra; inhibition; PMID 11448771, 17804805, 22807036
WNT9A (Protein Wnt-9a): listed by OmniPath ligrecextra; inhibition; PMID 11448771, 17804805, 22807036
WNT9B (Protein Wnt-9b): listed by OmniPath ligrecextra; inhibition; PMID 11448771, 17804805, 22807036